Pathway: UMP biosynthesis via salvage pathway
Organism: Methylibium petroleiphilum (strain ATCC BAA-1232 / LMG 22953 / PM1)

Class: Pyrimidine metabolism

Sub-pathway: UMP from uracil
Step 1 of 1: Uracil phosphoribosyltransferase, gene upp (Mpe_A1818), UniProt A2SGT8, EC 2.4.2.9
  UMP + diphosphate = 5-phospho-alpha-D-ribose 1-diphosphate + uracil [RHEA:13017]
  Cofactors: Mg(2+)
  Regulation: Allosterically activated by GTP.
  Evidence for the pathway: by sequence model
